Hexadecatrienoic Acid (cpd29959) in ModelSEED biochemistry

Formed in:
- NADH + O2 + 3 H+ + Hexadecadienoic Acid <=> 2 H2O + NAD + Hexadecatrienoic Acid (rxn33903, EC 1.14.99.-)
Consumed in:
- NADH + O2 + 3 H+ + Hexadecatrienoic Acid <=> 2 H2O + NAD + Hexadecatetraenoic Acid (rxn33904, EC 1.14.99.-)
- ATP + CoA + Hexadecatrienoic Acid <=> PPi + AMP + C (rxn33915, EC 6.2.1.3)